Pathway: dTTP biosynthesis
Organism: Listeria welshimeri serovar 6b (strain ATCC 35897 / DSM 20650 / CCUG 15529 / CIP 8149 / NCTC 11857 / SLCC 5334 / V8)

Class: Pyrimidine metabolism

Member: Thymidylate synthase, gene thyA (lwe1894), UniProt A0AJY0, EC 2.1.1.45
  dUMP + (6R)-5,10-methylene-5,6,7,8-tetrahydrofolate = 7,8-dihydrofolate + dTMP [RHEA:12104]
  Location: Cytoplasm
  Function: Catalyzes the reductive methylation of 2'-deoxyuridine-5'-monophosphate (dUMP) to 2'-deoxythymidine-5'-monophosphate (dTMP) while utilizing 5,10-methylenetetrahydrofolate (mTHF) as the methyl donor and reductant in the reaction, yielding dihydrofolate (DHF) as a by-product. This enzymatic reaction provides an intracellular de novo source of dTMP, an essential precursor for DNA biosynthesis.
  Evidence for the pathway: by sequence model
